A biochemical reaction

## Equation
2-Oxo-4-hydroxy-5-aminovalerate <=> 2,5-Dioxopentanoate + Ammonia

## Compounds
Ammonia (C00014, NH3)
2,5-Dioxopentanoate (C00433, C5H6O4)
2-Oxo-4-hydroxy-5-aminovalerate (C05941, C5H9NO4)

## Substrate-product pairs
2,5-Dioxopentanoate / 2-Oxo-4-hydroxy-5-aminovalerate (RC02472)

Name of this reaction: 2-oxo-4-hydroxy-5-aminovalerate hydro-lyase (deaminating; 2,5-dioxopentanoate-forming)
KEGG reaction R09253
